trans-Oct-2-enoyl-CoA reductase
KEGG reaction R03776

## Equation
Octanoyl-CoA + NADP+ <=> trans-Oct-2-enoyl-CoA + NADPH + H+

## Compounds
* NADPH (C00005, C21H30N7O17P3)
* NADP+ (C00006, C21H29N7O17P3)
* H+ (C00080, H)
* Octanoyl-CoA (C01944, C29H50N7O17P3S)
* trans-Oct-2-enoyl-CoA (C05276, C29H48N7O17P3S)

## Substrate-product pairs
* NADPH / NADP+ (RC00001)
* Octanoyl-CoA / trans-Oct-2-enoyl-CoA (RC00052)

## Pathways
* Fatty acid elongation (map00062)
* Metabolic pathways (map01100)
* Fatty acid metabolism (map01212)

## Modules
* Fatty acid elongation in mitochondria (M00085)

## Enzymes
* trans-2-enoyl-CoA reductase (NADPH) (EC 1.3.1.38)
* acyl-CoA dehydrogenase (NADP+) (EC 1.3.1.8)

## Orthologs
* mitochondrial enoyl-[acyl-carrier protein] reductase / trans-2-enoyl-CoA reductase (MECR, NRBF1, K07512): human MECR; budding yeast ETR1; Arabidopsis AT3G45770
